Organism: Brucella abortus (strain S19)

Sub-pathway: NH(3) and pyruvate from D-alanine
Step 1 of 1: D-amino acid dehydrogenase, gene dadA (BAbS19_II02950), UniProt B2SDA2, EC 1.4.99.-
  a D-alpha-amino acid + A + H2O = a 2-oxocarboxylate + AH2 + NH4(+) [RHEA:18125]
  Cofactors: FAD

Pathway: D-alanine degradation (amino-acid degradation) in Brucella abortus (strain S19).
